NFXL1 (Homo sapiens): relations recorded in Comparative Toxicogenomics Database
Pathway Commons computed the links between genes from records about chemicals. Many just mean that two genes share a chemical or a treatment in the cited papers.

NFXL1 has its expression controlled by PPARA [PMID 19710929].
NFXL1 is affected by 17beta-estradiol [PMID 20106945, 31614463]; FR900359 [PMID 37730182]; Resveratrol [PMID 23557933]; aflatoxin B1 [PMID 27153756]; atazanavir sulfate [PMID 33819548]; bisphenol A [PMID 33376534]; butanal [PMID 30002397]; carbamazepine [PMID 25979313]; chenodeoxycholic acid [PMID 33819548]; cisplatin [PMID 27392435]; coumarin [PMID 35688186]; cyclosporin A [PMID 20106945, 21632981, 25562108, 27989131, 33819548]; deoxycholic acid [PMID 33819548]; formaldehyde [PMID 20655997]; gallic acid [PMID 34408198]; glycochenodeoxycholic acid [PMID 33819548]; glycocholic acid [PMID 33819548]; glycodeoxycholic acid [PMID 33819548]; heptanal [PMID 30002397]; hexanal [PMID 30002397]; methyl methanesulfonate [PMID 23649840]; nefazodone [PMID 33819548]; nonanal [PMID 30002397]; octanal [PMID 30002397]; pentanal [PMID 30002397].
NFXL1 is affected by perfluorooctanoic acid [PMID 26879310]; pirinixic acid [PMID 19710929]; progesterone [PMID 21795739]; propanal [PMID 30002397]; ribonucleotide; sunitinib [PMID 31533062]; titanium dioxide [PMID 34973136]; tunicamycin [PMID 17127020, 22378314, 29453283]; valproic acid [PMID 23179753, 25979313, 29154799].